Organism: Pectobacterium atrosepticum (strain SCRI 1043 / ATCC BAA-672) (Erwinia carotovora subsp. atroseptica)

Sub-pathway: dUMP from dCTP (dUTP route)
Step 1 of 2: dCTP deaminase, gene dcd (ECA1412), UniProt Q6D7B3, EC 3.5.4.13
  dCTP + H2O + H(+) = dUTP + NH4(+) [RHEA:22680]
  Evidence for the pathway: by sequence model
Step 2 of 2: Deoxyuridine 5'-triphosphate nucleotidohydrolase, gene dut (ECA0143), UniProt Q6DAV9, EC 3.6.1.23
  dUTP + H2O = dUMP + diphosphate + H(+) [RHEA:10248]
  Cofactors: Mg(2+)
  Evidence for the pathway: by sequence model

Pathway: dUMP biosynthesis (pyrimidine metabolism) in Pectobacterium atrosepticum (strain SCRI 1043 / ATCC BAA-672) (Erwinia carotovora subsp. atroseptica).
